Curated chemical-gene interactions, Comparative Toxicogenomics Database
Organism: organism not stated

The compound results in decreased activity of protein:
- PDE9A (PMID 26648332)

Compound: ZINC18192594 (MeSH C000621026)
